N1-Acetylspermidine (cpd00470) in ModelSEED biochemistry

formula C9H23N3O, charge 2, mass 189.0; SMILES CC(=O)NCCC[NH2+]CCCC[NH3+]; InChIKey MQTAVJHICJWXBR-UHFFFAOYSA-P

Synonyms: N(1)-acetylspermidine; N(1)-acetylspermidinium; N(1)-acetylspermidinium dication; N-(3-acetamidopropyl)butane-1,4-diaminium; an N-acetylspermidine

KEGG C00612; MetaCyc CPD-568; ChEBI 58324; BiGG N1aspmd

Formed in:
- H2O + O2 + N1-Acetylspermine => H2O2 + N1-Acetylspermidine + 3-Aminopropanal (rxn02752, EC 1.5.3.11, 1.5.3.13)
- Acetyl-CoA + Spermidine <=> CoA + H+ + N1-Acetylspermidine (rxn09264, EC 2.3.1.57)
- H2O + O2 + N1,N12-Diacetylspermine => H2O2 + N1-Acetylspermidine + 3-Acetamidopropanal (rxn20933, EC 1.5.3.13)
Consumed in:
- H2O + N1-Acetylspermidine <=> Acetate + Spermidine (rxn01402, EC 3.5.1.48)
- H2O + O2 + N1-Acetylspermidine => H2O2 + 3-Aminopropanal + N-Acetylputrescine (rxn09878, EC 1.5.3.11)
- H2O + O2 + N1-Acetylspermidine => H2O2 + Putrescine + 3-Acetamidopropanal (rxn15944, EC 1.5.3.13, 1.5.3.17)
- H2O + O2 + N1-Acetylspermidine => H2O2 + 1,3-Propanediamine + N4-Acetylaminobutanal (rxn49714)